# Molybdopterin synthase

Organism: Homo sapiens

## Subunits
Molybdopterin synthase catalytic subunit (MOCS2, UniProt O96007), EC 2.8.1.12. Catalytic subunit of the molybdopterin synthase complex, a complex that catalyzes the conversion of precursor Z into molybdopterin. Acts by mediating the incorporation of 2 sulfur atoms from thiocarboxylated MOCS2A into precursor Z to generate a dithiolene group.
Molybdopterin synthase sulfur carrier subunit (MOCS2, UniProt O96033). Acts as a sulfur carrier required for molybdopterin biosynthesis. Component of the molybdopterin synthase complex that catalyzes the conversion of precursor Z into molybdopterin by mediating the incorporation of 2 sulfur atoms into precursor Z to generate a dithiolene group. In the complex, serves as sulfur donor by being thiocarboxylated (-COSH) at its C-terminus by MOCS3. After interaction with MOCS2B, the sulfur is then transferred to precursor Z to form molybdopterin.